Organism: Homo sapiens
Source: DisGeNet, disease

Members (17):
1. ACTC1, CASQ2, DNAJC19, DTNA, LDB3, LMNA, MIB1, MYBPC3, MYH7, MYPN, PRDM16, SDHA, TAFAZZIN, TNNI3, TNNT2, TPM1, WWTR1

Category: Left ventricular noncompaction cardiomyopathy